Melanocyte regulation enabled by slc30a1a Drer
Organism: Danio rerio
Type: Gene Ontology causal activity model
Gene products: slc30a1a, slc30a1b

Activities:
1. activity of slc30a1a [PMID 36063588]
   is causally upstream of or within melanocyte proliferation [PMID 36063588]
2. activity of slc30a1b [PMID 36063588]
   is causally upstream of or within melanocyte proliferation [PMID 36063588]